MNXR186159: 3-[(E)-2-isocyanoethenyl]-1H-indole synthase

Reaction: (2S)-3-(1H-indol-3-yl)-2-isocyanopropanoate (MNXM1100438) + 2-oxoglutarate (MNXM1368744) + H(+) (MNXM1) + O2 (MNXM735438) = 3-[(E)-2-isocyanoethenyl]-1H-indole (MNXM1100959) + 2 CO2 (MNXM13) + succinate (MNXM25) + H2O (WATER)
Mass and charge balanced.
Compounds:
- (2S)-3-(1H-indol-3-yl)-2-isocyanopropanoate (MNXM1100438; seedM:cpd31820), C12H10N2O2, charge 0, SMILES C#[N+][C@@H](CC1=CNC2=CC=CC=C12)C(=O)[O-]
- 2-oxoglutarate (MNXM1368744; chebi:16810), C5H4O5, charge -2, SMILES O=C([O-])CCC(=O)C(=O)[O-]
- H(+) (MNXM1; mnx:PROTON), H, charge 1, SMILES [H+]
- O2 (MNXM735438; chebi:15379), O2, charge 0, SMILES O=O
- 3-[(E)-2-isocyanoethenyl]-1H-indole (MNXM1100959; seedM:cpd35991), C11H9N2, charge 1, SMILES C#[N+]/C=C/C1=CNC2=CC=CC=C12
- CO2 (MNXM13; chebi:16526), CO2, charge 0, SMILES O=C=O
- succinate (MNXM25; chebi:30031), C4H4O4, charge -2, SMILES O=C([O-])CCC(=O)[O-]
- H2O (WATER; mnx:WATER), H2O, charge 0, SMILES [H]O[H]
EC numbers: 1.14.20.12 (3-[(E)-2-isocyanoethenyl]-1H-indole synthase)

The same reaction in each source database:
- ModelSEED rxn45193: O2 + 2-Oxoglutarate + H+ + (2S)-3-(1H-indol-3-yl)-2-isocyanopropanoate = H2O + 2 CO2 + Succinate + 3-[(E)-2-isocyanoethenyl]-1H-indole
